Organism: Pseudomonas aeruginosa PAO1
Location: Cytoplasmic Membrane
General function: potassium ion transport, ion transport, transmembrane transport
Specific function: ion channel activity

## Gene Ontology
Component: membrane
Function: ion channel activity
Process: potassium ion transport; ion transport; transmembrane transport

Protein: probable potassium channel (PA1496)